Organism: Homo sapiens
Source: PhosphoSitePlus regulatory sites

Modified sites with a known effect (5):
- S187 phosphorylation: SSSSSSAsLPSSGRS | process: cell motility, induced | note: involved in epithelial-mesenchymal transition (EMT);  promotes migration and invasion of FRO cells | PMID 23108398
- T285 phosphorylation: GSPARSStPLHSPSP | function: molecular association, regulation; intracellular localization | process: cell cycle regulation; cytoskeletal reorganization | protein binding: HSBP1 (disrupted) | PMID 27659916; 34685619
- S289 phosphorylation: RSSTPLHsPSPIRVH | function: molecular association, regulation; intracellular localization | protein binding: HSBP1 (disrupted) | PMID 27659916
- S291 phosphorylation: STPLHSPsPIRVHTV | function: protein degradation | process: neural plasticity | PMID 31955914
- S377 phosphorylation: PVPCPPPsPGPSAVP | function: protein degradation; molecular association, regulation; ubiquitination | process: cell cycle regulation; carcinogenesis, inhibited; cell growth, inhibited; apoptosis, induced; cell motility, inhibited | protein binding: FBXO22 (induced) | PMID 34215846

Protein: BAG3 (BAG cochaperone 3)
Protein type: Apoptosis; Chaperone
UniProt: O95817
